MNXR200504: reaction in the MetaNetX namespace

Reaction: a nitroaromatic compound + NADPH = a nitrosoaromatic compound + NADP(+) + H2O
Not balanced or not checked.
Compounds:
- a nitroaromatic compound (MNXM1136496; metacycM:Nitroaromatic-Compounds)
- NADPH (MNXM738702; chebi:57783), C21H26N7O17P3, charge -4, SMILES NC(=O)C1=CN([C@@H]2O[C@H](COP(=O)([O-])OP(=O)([O-])OC[C@H]3O[C@@H](N4C=NC5=C4N=CN=C5N)[C@H](OP(=O)([O-])[O-])[C@@H]3O)[C@@H](O)[C@H]2O)C=CC1
- a nitrosoaromatic compound (MNXM1566501; metacycM:Nitrosoaromatic-Compounds)
- NADP(+) (MNXM5; chebi:58349), C21H25N7O17P3, charge -3, SMILES NC(=O)C1=CC=C[N+]([C@@H]2O[C@H](COP(=O)([O-])OP(=O)([O-])OC[C@H]3O[C@@H](N4C=NC5=C4N=CN=C5N)[C@H](OP(=O)([O-])[O-])[C@@H]3O)[C@@H](O)[C@H]2O)=C1
- H2O (WATER; mnx:WATER), H2O, charge 0, SMILES [H]O[H]

The same reaction in each source database:
- MetaCyc RXN-24048: a nitrosoaromatic compound + NADP+ + H2O <= a nitroaromatic compound + NADPH + H+
